fabA, beta-hydroxydecanoyl thioester dehydrase (Escherichia coli K-12)
============================================================

Lipid-related gene in the LIPID MAPS Proteome Database (LMP007713). Gene ID 945568. UniProt P0A6Q3.

Synonyms: ECK0945; JW0937
Summary: Binds TrxA (Kumar, 2004). [More information is available at EcoGene: EG10273].
Catalytic Activity: (3R)-3-hydroxydecanoyl-[acyl-carrier-protein] = trans-dec-2-enoyl-[acyl-carrier-protein] + H(2)O. {ECO:0000269 PubMed:8910376}.
Catalytic Activity: A (3R)-3-hydroxyacyl-[acyl-carrier protein] = a trans-2-enoyl-[acyl-carrier protein] + H(2)O. {ECO:0000269 PubMed:8910376}.
Catalytic Activity: Trans-dec-2-enoyl-[acyl-carrier-protein] = cis-dec-3-enoyl-[acyl-carrier-protein]. {ECO:0000269 PubMed:8910376}.
Function: Necessary for the introduction of cis unsaturation into fatty acids. Catalyzes the dehydration of (3R)-3-hydroxydecanoyl- ACP to E-(2)-decenoyl-ACP and then its isomerization to Z-(3)- decenoyl-ACP. Can catalyze the dehydratase reaction for beta- hydroxyacyl-ACPs with saturated chain lengths up to 16:0, being most active on intermediate chain length. Is inactive in the dehydration of long chain unsaturated beta-hydroxyacyl-ACP. {ECO:0000269 PubMed:8910376}.
Pathway: Lipid metabolism; fatty acid biosynthesis.
Similarity: Belongs to the thioester dehydratase family. FabA subfamily. {ECO:0000305}.
Subcellular Location: Cytoplasm.
Subunit: Homodimer.
KEGG pathways: Fatty acid biosynthesis; Fatty acid biosynthesis, elongation; Fatty acid metabolism; Metabolic pathways
BioCyc pathways: cis-dodecenoyl biosynthesis; fatty acid elongation -- saturated; superpathway of fatty acid biosynthesis I (E. coli); superpathway of fatty acids biosynthesis (E. coli); superpathway of unsaturated fatty acids biosynthesis (E. coli)
GO function: 3-hydroxydecanoyl-[acyl-carrier-protein] dehydratase activity (IDA); 3-hydroxyoctanoyl-[acyl-carrier-protein] dehydratase activity (IDA); trans-2-decenoyl-acyl-carrier-protein isomerase activity (IDA)
GO process: fatty acid biosynthetic process (IMP); lipid biosynthetic process (IGI)
GO component: cytoplasm (IEA)
Domains: FabA; FabA_FabZ; HotDog domain